EC 4.2.1.11: phosphopyruvate hydratase (BRENDA) (part 7 of 7)
Reaction: 2-phospho-D-glycerate = phosphoenolpyruvate + H2O

Umair, S.; Bouchet, C.L.; Knight, J.S.; Pernthaner, A.; Simpson, H.V. Molecular and biochemical characterisation and recognition by the immune host of the enolase of the abomasal nematode parasite Teladorsagia circumcincta (2017), Exp. Parasitol., 172, 30-38 .
Organisms: Teladorsagia circumcincta
Protein: partial
Substrates and products: 2-phospho-D-glycerate -> phosphoenolpyruvate + H2O
Inhibitors (-): citrate (1 mM, 11.5% inhibition)
KM: 0.09 mM for 2-phospho-D-glycerate (pH 7.0, 25°C)
Subunits: x * 50000, SDS-PAGE
pH optimum: 7
Temperature optimum: 25 °C
Cloning: expression in Escherichia coli

Zadvornyy, O.A.; Boyd, E.S.; Posewitz, M.C.; Zorin, N.A.; Peters, J.W. Biochemical and structural characterization of enolase from Chloroflexus aurantiacus Evidence for a thermophilic origin (2015), Front. Bioeng. Biotechnol., 3, 74 .
Organisms: Chloroflexus aurantiacus, Chloroflexus aurantiacus DSM 635
Protein: eno (A9WCM4) [Chloroflexus aurantiacus, Chloroflexus aurantiacus DSM 635]
Substrates and products: 2-phospho-D-glycerate -> phosphoenolpyruvate + H2O [Chloroflexus aurantiacus, Chloroflexus aurantiacus DSM 635]
Metals and ions: Mg2+ (Km value 2.5 mM at 25°C, 1.9 mM at 80°C, respectively) [Chloroflexus aurantiacus]
KM: 0.03 mM for 2-phospho-D-glycerate (pH 6.5, 80°C) [Chloroflexus aurantiacus]; 0.16 mM for 2-phospho-D-glycerate (pH 6.5, 25°C) [Chloroflexus aurantiacus]
Specific activity: 147 µmol/min/mg (pH 6.5, 25°C) [Chloroflexus aurantiacus]; 300 µmol/min/mg (pH 6.5, 80°C) [Chloroflexus aurantiacus]
Subunits: dimer (2 * 46000, SDS-PAGE) [Chloroflexus aurantiacus]
pH optimum: 6.5 [Chloroflexus aurantiacus]
Temperature optimum: 80 °C [Chloroflexus aurantiacus]
Names used: ENO [Chloroflexus aurantiacus]

Wang, J.; Wang, K.; Chen, D.; Geng, Y.; Huang, X.; He, Y.; Ji, L.; Liu, T.; Wang, E.; Yang, Q.; Lai, W. Cloning and characterization of surface-localized alpha-enolase of Streptococcus iniae, an effective protective antigen in mice (2015), Int. J. Mol. Sci., 16, 14490-14510 .
Organisms: Streptococcus iniae
Protein: T1TFA0
Substrates and products: 2-phospho-D-glycerate <=> phosphoenolpyruvate + H2O; phosphoenolpyruvate + H2O <=> 2-phospho-D-glycerate
KM: 1.5-2 mM for 2-phospho-D-glycerate (pH 7.0, temperature not specified in the publication)
Function: physiological function (enzyme interacts with human plasminogen and participates in Streptococcus iniae adhesion to and invasion of BHK-21 cells)
Subunits: x * 47240, calculated from sequence, x * 67000, SDS-PAGE of recombinant protein with His-tag
Cloning: expression in Escherichia coli
Application: medicine (recombinant alpha-enolase can confer effective protection against Streptococcus iniae infection in mice)
Names used: alpha-enolase

Salzillo, M.; Vastano, V.; Capri, U.; Muscariello, L.; Sacco, M.; Marasco, R. Identification and characterization of enolase as a collagen-binding protein in Lactobacillus plantarum (2015), J. Basic Microbiol., 55, 890-897 .
Organisms: Lactiplantibacillus plantarum, Lactiplantibacillus plantarum ATCC BAA-793
Protein: eno1 (Q88YH3) [Lactiplantibacillus plantarum, Lactiplantibacillus plantarum ATCC BAA-793]
Function: physiological function (enzyme is involved in type I collagen binding. A strain carrying a null mutation in the EnoA1 gene, binds to immobilized collagen less efficiently than wild-type. EnoA1 binds collagen both under denaturing and native conditions. The region spanning from 73rd to the 140th amino acid residues is involved in collagen binding) [Lactiplantibacillus plantarum]
Names used: ENO1 [Lactiplantibacillus plantarum]; ENOA [Lactiplantibacillus plantarum]

Patil, Y.; Junghare, M.; Müller, N. Fermentation of glycerol by Anaerobium acetethylicum and its potential use in biofuel production (2017), Microb. Biotechnol., 10, 203-217 .
Organisms: Anaerobium acetethylicum
Protein: A0A1D3TPM8
Substrates and products: enzymes is confirmed by total proteome analysis of glycerol-grown cells
Function: metabolism (anaerobic fermentative metabolism of glycerol. Proteome analysis as well as enzyme assays performed in cell-free extracts demonstrate that glycerol is degraded via glyceraldehyde-3-phosphate, which is further metabolized through the lower part of glycolysis leading to formation of mainly ethanol and hydrogen)
Application: biofuel production (proteome analysis as well as enzyme assays performed in cell-free extracts demonstrates that glycerol is degraded via glyceraldehyde-3-phosphate, which is further metabolized through the lower part of glycolysis leading to formation of mainly ethanol and hydrogen. Fermentation of glycerol to ethanol and hydrogen by this bacterium represents a remarkable option to add value to the biodiesel industries by utilization of surplus glycerol)

Zhang, S.; You, Y.; Luo, X.; Zheng, Y.; Cai, X. Molecular and biochemical characterization of Taenia solium alpha-enolase (2018), Vet. Parasitol., 254, 36-42 .
Organisms: Taenia solium
Protein: V5T827
Substrates and products: 2-phospho-D-glycerate -> phosphoenolpyruvate + H2O
Metals and ions: KCl (activating at 50-200 mM, inhibitory above)
Inhibitors (-): CaCl2 (5 mM, about 10% residual activity); KCl (activating at 50-200 mM, inhibitory above); MgCl2 (inhibitory above 50 mM); NaCl (inhibitory above 50 mM)
KM: 1.1 mM for 2-phospho-D-glycerate (pH not specified in the publication, temperature not specified in the publication)
Specific activity: 60.72 µmol/min/mg (pH not specified in the publication, temperature not specified in the publication)
Function: physiological function (enzyme can bind to human plasminogen and generate plasmin, activated by a tissue-type plasminogen activator. 6-Aminocaproic acid inhibits the binding of plasminogen to Eno)
Source tissue: adult (expression is 2.38fold higher in the adult worms than in the cysticerci); cysticercus (expression is 2.38fold higher in the adult worms than in the cysticerci)
pH optimum: 7-7.5